LIN7C: pathway-derived functional interactions
Reactome functional interaction network. Organism: Homo sapiens.

- LIN7C acts on [activation] CPLX1, PPFIA1, PPFIA2, PPFIA3, PPFIA4, RAB3A, RIMS1, SLC18A2, SNAP25, STX1A, STXBP1, SYT1, TSPOAP1, UNC13B, VAMP2.
- LIN7C is functionally linked, without direction, to [same complex, shared input] APBA1, CASK, DLG1, GRIN1, GRIN2B, KIF17, NRXN1, NRXN2, NRXN3.